A human disease entry

Genes
- MYH7 (myosin heavy chain 7)

The disease described above: Myosin storage myopathy
KEGG disease H00703
Also called: Hyaline body myopathy
Category: Nervous system disease; Musculoskeletal disease

Myosin storage myopathy (MSM), also called hyaline body myopathy, is a rare congenital myopathy with variable inheritance characterized by the presence of sub-sarcolemmal hyaline bodies in type I muscle fibers and predominantly proximal muscle weakness. Clinically, patients exhibit variable age of onset ranging from birth through childhood, and occasionally middle age. Symptoms also vary, but typically include slowly progressive muscle hypertonia, scapularperoneal weakness, and respiratory insufficiency. MSM has been associated with 4 missense mutations in the MYH7 gene, which encodes slow/beta-cardiac myosin heavy chain (MyHC). The disease causing mutations in MYH7 are located in the alpha-helical coiled-coil tail.

Parent group
- Congenital myopathy

Classification
- Human diseases in ICD-11 classification > 08 Diseases of the nervous system > Diseases of neuromuscular junction or muscle > Primary disorders of muscles > 8C72  Congenital myopathies

Cross-references
- ICD-11: 8C72.0Y
- MeSH: C564253
- OMIM: 608358

References
- Ortolano S et al. A novel MYH7 mutation links congenital fiber type disproportion and myosin storage myopathy. Neuromuscul Disord 21:254-62 (2011) doi:10.1016/j.nmd.2010.12.011
- Lawlor MW et al. Mutations of tropomyosin 3 (TPM3) are common and associated with type 1 myofiber hypotrophy in congenital fiber type disproportion. Hum Mutat 31:176-83 (2010) doi:10.1002/humu.21157
